PPARD-RXRA complex
Homo sapiens, CORUM

Functions: nucleus; regulation of DNA-templated transcription; cellular response to retinoic acid
Drugs: Using FRED analysis in COS-7 cells, it was shown that RYRA and PPARD do not require a ligand for dimerization (PMID: 15731109). Activation of retinoic X receptor (RXR), PPAR delta functional partner, using bexarotene upregulated Angptl4 expression in a PPAR delta dependent fashion in C2/LPL myotubes (PMID: 23056264). Using reporter gene assays, it was shown that clofibrate, pioglitazone, bezafibrate and fenofibrate increase the transcription activity of the PPARD-RXRA complex (PMID: 11779144). However, (as of now) in DrugCentral PPARD is not a target of these drugs.
Cell line: in vitro
Purification: luminiscence technology
Reference: PMID 11779144

Subunits (2):
- RXRA (retinoid X receptor alpha): Retinoic acid receptor RXR-alpha
- PPARD (peroxisome proliferator activated receptor delta): Peroxisome proliferator-activated receptor delta
